Diencephalon development enabled by gdnfa Drer
GO-CAM causal activity model. Organism: Danio rerio.

Activities:
1. activity of gdnfa [PMID 32583440]
   is causally upstream of or within diencephalon development [PMID 32583440]

2. activity of gdnfa [PMID 32583440]
   is causally upstream of or within regulation of dopaminergic neuron differentiation [PMID 32583440]
Other statements:
- diencephalon development
- gdnfa
- molecular_function
- regulation of dopaminergic neuron differentiation

Gene products: gdnfa